Organism: Neisseria meningitidis serogroup B (strain ATCC BAA-335 / MC58)

Sub-pathway: L-cysteine from L-serine
Step 2 of 2: Cysteine synthase, gene cysK (NMB0763), UniProt Q7DDL5, EC 2.5.1.47
  O-acetyl-L-serine + hydrogen sulfide = L-cysteine + acetate [RHEA:14829]
  Cofactors: pyridoxal 5'-phosphate

Pathway: L-cysteine biosynthesis (amino-acid biosynthesis) in Neisseria meningitidis serogroup B (strain ATCC BAA-335 / MC58).
